# KLRA1P
Organism: Homo sapiens

Ligands in cell-cell communication lists:
CXADR (Coxsackievirus and adenovirus receptor): listed by NicheNet v2
EFNB2 (Ephrin-B2): listed by NicheNet v2